Type: synthetic organic

Targets:
bromodomain containing 2 [BRD2] (inhibitor, inhibition; pKd 6.8; human; PMID 24272870)
bromodomain containing 3 [BRD3] (inhibitor, inhibition; pKd 6.4; human; PMID 24272870)
bromodomain containing 4 [BRD4] (inhibitor, inhibition; pKd 6.8; human; PMID 24272870)
bromodomain testis associated [BRDT] (inhibitor, inhibition; pKd 5.9; human; PMID 24272870)

Ligand: XD14